MNXR129305: N1-Acetylspermidine amidohydrolase

Reaction: spermidine + acetate = N(1)-acetylspermidine + H2O
Mass and charge balanced.
Compounds:
- spermidine (MNXM124; chebi:57834), C7H22N3, charge 3, SMILES [NH3+]CCCC[NH2+]CCC[NH3+]
- acetate (MNXM26; chebi:30089), C2H3O2, charge -1, SMILES CC(=O)[O-]
- N(1)-acetylspermidine (MNXM501; chebi:58324), C9H23N3O, charge 2, SMILES CC(=O)NCCC[NH2+]CCCC[NH3+]
- H2O (WATER; mnx:WATER), H2O, charge 0, SMILES [H]O[H]
EC numbers: 3.5.1.48 (acetylspermidine deacetylase)

The same reaction in each source database:
- Rhea 51900: N(1)-acetylspermidine + H2O = spermidine + acetate
- ModelSEED rxn01402 (N1-Acetylspermidine amidohydrolase): H2O + N1-Acetylspermidine = Acetate + Spermidine
